L-lysine biosynthesis via DAP pathway in Chlorobium limicola (strain DSM 245 / NBRC 103803 / 6330)

Class: Amino-acid biosynthesis

Sub-pathway: (S)-tetrahydrodipicolinate from L-aspartate
Step 3 of 4: 4-hydroxy-tetrahydrodipicolinate synthase, gene dapA (Clim_0622), UniProt B3EH29, EC 4.3.3.7
  L-aspartate 4-semialdehyde + pyruvate = (2S,4S)-4-hydroxy-2,3,4,5-tetrahydrodipicolinate + H2O + H(+) [RHEA:34171]
  Location: Cytoplasm
  Function: Catalyzes the condensation of (S)-aspartate-beta-semialdehyde [(S)-ASA] and pyruvate to 4-hydroxy-tetrahydrodipicolinate (HTPA).
  Evidence for the pathway: by sequence model
Step 4 of 4: 4-hydroxy-tetrahydrodipicolinate reductase, gene dapB (Clim_2054), UniProt B3EG74, EC 1.17.1.8
  (S)-2,3,4,5-tetrahydrodipicolinate + NAD(+) + H2O = (2S,4S)-4-hydroxy-2,3,4,5-tetrahydrodipicolinate + NADH + H(+) [RHEA:35323]
  (S)-2,3,4,5-tetrahydrodipicolinate + NADP(+) + H2O = (2S,4S)-4-hydroxy-2,3,4,5-tetrahydrodipicolinate + NADPH + H(+) [RHEA:35331]
  Location: Cytoplasm
  Function: Catalyzes the conversion of 4-hydroxy-tetrahydrodipicolinate (HTPA) to tetrahydrodipicolinate.
  Evidence for the pathway: by sequence model
